Pathway figure: Expanded canonical Wnt/GSK3 signaling pathway
Paper: Identification of targets of the Wnt pathway destruction complex in addition to β-catenin. Nam-Gyun Kim, et al. Proc Natl Acad Sci U S A. 2009 Mar 31;106(13):5165-5170. PMC2663984, Fig. 5
Text mining of the figure suggests these Homo sapiens genes: LRP5, LRP6, APC, CTNNB1

Caption: A model for the expanded canonical Wnt/GSK3 signaling pathway. Binding of Wnt proteins to receptors triggers canonical (β-catenin and destruction complex dependent) or noncanonical (β-catenin and the destruction complex independent) Wnt signaling. In the canonical Wnt signaling pathway, the stability of β-catenin is controlled by destruction complex composed by GSK3, APC, and Axin, etc. In addition to β-catenin, the degradation of many different proteins in various functional classes is regulated by the destruction complex and Wnt receptor signaling.
